MNXR201119: reaction in the MetaNetX namespace

Reaction: reduced [NADPH--hemoprotein reductase] + psoralen + O2 = oxidized [NADPH--hemoprotein reductase] + xanthotoxol + H2O
Not balanced or not checked.
Compounds:
- reduced [NADPH--hemoprotein reductase] (MNXM1090405; rheaG:11964)
- psoralen (MNXM4091; chebi:27616), C11H6O3, charge 0, SMILES O=C1C=CC2=CC3=C(C=C2O1)OC=C3
- O2 (MNXM735438; chebi:15379), O2, charge 0, SMILES O=O
- oxidized [NADPH--hemoprotein reductase] (MNXM1090406; rheaG:11965)
- xanthotoxol (MNXM4883; chebi:15709), C11H6O4, charge 0, SMILES O=C1C=CC2=C(O1)C(O)=C1OC=CC1=C2
- H2O (WATER; mnx:WATER), H2O, charge 0, SMILES [H]O[H]

The same reaction in each source database:
- Rhea 68548: psoralen + reduced [NADPH--hemoprotein reductase] + O2 = xanthotoxol + oxidized [NADPH--hemoprotein reductase] + H2O + H(+)
